carbamoyltransferase
KEGG ortholog K16105
Symbol: vioL

Pathways:
- Nonribosomal peptide structures (map01054)

Functional classification:
- KEGG Orthology (KO) > Brite Hierarchies > Protein families: metabolism > Polyketide biosynthesis proteins
- Polyketide biosynthesis proteins > Nonribosomal peptide tailoring proteins > Others

References:
- Thomas MG et al. Deciphering tuberactinomycin biosynthesis: isolation, sequencing, and annotation of the viomycin biosynthetic gene cluster. Antimicrob Agents Chemother 47:2823-30 (2003) doi:10.1128/AAC.47.9.2823-2830.2003
